Enzyme: umbelliferone 6-dimethylallyltransferase
EC 2.5.1.139
Class: Transferases > Transferring alkyl or aryl groups, other than methyl groups > Transferring alkyl or aryl groups, other than methyl groups (only sub-subclass identified to date)
Systematic name: prenyl-diphosphate:umbelliferone 6-prenyltransferase
Also called: PcPT; dimethylallyl-diphosphate:umbelliferone 6-dimethylallyltransferase

## Reaction
prenyl diphosphate + umbelliferone = diphosphate + demethylsuberosin

## Reactions in KEGG
Umbelliferone + Dimethylallyl diphosphate <=> Demethylsuberosin + Diphosphate (R08996)
Umbelliferone + Dimethylallyl diphosphate <=> Osthenol + Diphosphate (R09000)

## Substrates
prenyl diphosphate; umbelliferone

## Products
diphosphate; demethylsuberosin

## Pathways
Biosynthesis of various plant secondary metabolites (map00999)
Biosynthesis of secondary metabolites (map01110)

## Comment
The enzyme from parsley (Petroselinum crispum) is specific for umbelliferone and prenyl diphosphate. A minor product is osthenol, which is produced by transfer of the prenyl group to C-8 of umbelliferone.

## Orthologs
umbelliferone 6-dimethylallyltransferase (PT, K21588)

## History
EC 2.5.1.139 created 2017

## References
Hamerski D et al. Induction of two prenyltransferases for the accumulation of coumarin phytoalexins in elicitor-treated Ammi majus cell suspension cultures. Phytochemistry 29:1131-5 (1990) PMID:1366425
Karamat F et al. A coumarin-specific prenyltransferase catalyzes the crucial biosynthetic reaction for furanocoumarin formation in parsley. Plant J 77:627-38 (2014) PMID:24354545
